A KEGG ortholog group

## Reactions catalysed
- alpha-Maltose 1-phosphate + Amylose(n) <=> Orthophosphate + Amylose(n+2) (R09994)

## Pathways
- Starch and sucrose metabolism (map00500)
- Metabolic pathways (map01100)

## Functional classification
- Enzymes > 2. Transferases > 2.4  Glycosyltransferases > 2.4.99  Transferring other glycosyl groups > 2.4.99.16  this ortholog

This ortholog is starch synthase (maltosyl-transferring).
KEGG ortholog K16147
Symbol: glgE
EC: 2.4.99.16

## Genes in model organisms
- Mycobacterium tuberculosis H37Rv: glgE
- Pseudomonas aeruginosa PAO1: PA2151

## Cross-references
- COG: COG0366
- CAZy: GH13

## References
- Kalscheuer R et al. Self-poisoning of Mycobacterium tuberculosis by targeting GlgE in an alpha-glucan pathway. Nat Chem Biol 6:376-84 (2010) doi:10.1038/nchembio.340
